Category: Solute carrier family 30
Organism: Homo sapiens
Source: HGNC, mainclass

Members (11):
SLC30A1, SLC30A10, SLC30A2, SLC30A3, SLC30A4, SLC30A5, SLC30A6, SLC30A7, SLC30A8, SLC30A9, TMEM163